Curated chemical-gene interactions, Comparative Toxicogenomics Database
Organism: Gerbillinae

The compound results in increased metabolism of protein:
- ACTB, TPM3, TUFM, VDAC1 (PMID 17570602)

The compound results in increased oxidation of protein:
- ATP8A1 (PMID 15033435)

Compound: Acrolein (MeSH D000171)
